RHEA:46220: androst-5-en-3beta,17beta-diol + NAD(+) = 3beta-hydroxyandrost-5-en-17-one + NADH + H(+)

Left side:
- androst-5-en-3beta,17beta-diol [androst-5-ene-3β,17β-diol]: CHEBI:2710; formula C19H30O2, charge 0; SMILES C[C@]12CC[C@H]3[C@@H](CC=C4C[C@@H](O)CC[C@@]43C)[C@@H]1CC[C@@H]2O
- NAD(+) [NAD(1−)]: CHEBI:57540; formula C21H26N7O14P2, charge -1; SMILES NC(=O)c1ccc[n+]([C@@H]2O[C@H](COP(=O)([O-])OP(=O)([O-])OC[C@H]3O[C@@H](n4cnc5c(N)ncnc54)[C@H](O)[C@@H]3O)[C@@H](O)[C@H]2O)c1
Right side:
- 3beta-hydroxyandrost-5-en-17-one [dehydroepiandrosterone]: CHEBI:28689; formula C19H28O2, charge 0; SMILES C[C@]12CC[C@H](O)CC1=CC[C@@H]1[C@@H]2CC[C@]2(C)C(=O)CC[C@@H]12
- NADH [NADH(2−)]: CHEBI:57945; formula C21H27N7O14P2, charge -2; SMILES NC(=O)C1=CN([C@@H]2O[C@H](COP(=O)([O-])OP(=O)([O-])OC[C@H]3O[C@@H](n4cnc5c(N)ncnc54)[C@H](O)[C@@H]3O)[C@@H](O)[C@H]2O)C=CC1
- H(+) [hydron]: CHEBI:15378; formula H, charge 1; SMILES [H+]
Reaction SMILES (left to right): [H][C@@]12C/C=C3/C[C@@H](O)CC[C@]3(C)[C@@]1([H])CC[C@]1(C)[C@@H](O)CC[C@@]21[H].NC(=O)C1=CC=C[N+]([C@@H]2O[C@H](COP(=O)([O-])OP(=O)([O-])OC[C@H]3O[C@@H](N4C=NC5=C4N=CN=C5N)[C@H](O)[C@@H]3O)[C@@H](O)[C@H]2O)=C1>>[H][C@@]12CC=C3C[C@@H](O)CC[C@]3(C)[C@@]1([H])CC[C@]1(C)C(=O)CC[C@@]21[H].NC(=O)C1=CN([C@@H]2O[C@H](COP(=O)([O-])OP(=O)([O-])OC[C@H]3O[C@@H](N4C=NC5=C4N=CN=C5N)[C@H](O)[C@@H]3O)[C@@H](O)[C@H]2O)C=CC1.[H+]
Status: approved, chemically balanced.
Gene Ontology function: GO:0044594 17-beta-hydroxysteroid dehydrogenase (NAD+) activity
Specific form of: a 17beta-hydroxy steroid + NAD(+) = a 17-oxo steroid + NADH + H(+) (RHEA:81599)

Literature: PMID:17067289, PMID:17978863
